Organism: Homo sapiens
Source: PhosphoSitePlus regulatory sites

Modified sites with a known effect (3):
- S268 phosphorylation: PTLFRLAsDTEDNDE | domain GAT | function: intracellular localization | PMID 14690499
- T270 phosphorylation: LFRLASDtEDNDEAL | domain GAT | function: intracellular localization | PMID 14690499
- S355 phosphorylation: EQPSASVsLLDDELM | function: molecular association, regulation; activity, inhibited | protein binding: IGF2R (disrupted) | PMID 12060753

Protein: GGA1 (golgi associated, gamma adaptin ear containing, ARF binding protein 1)
Protein type: Adaptor/scaffold; Vesicle
UniProt: Q9UJY5
